EC 5.5.1.6: chalcone isomerase (BRENDA) (part 3 of 4)
Reaction: a chalcone = a flavanone

Expression:
- down-regulated (the expression level of the CHIL gene is down-regulated in a tt2 mutant that fails to produce proanthocyanidins); Arabidopsis thaliana [Jiang 2015]
- up-regulated (SbCHI is induced by treatment with wounding or methyl jasmonate); Scutellaria baicalensis [Park 2011]
- up-regulated (gene GbCHI is upregulated by UV-B irradiation or treatment with 5-aminolevulinic acid or three plant growth regulator, i.e. ethylene, abscisic acid, and chlormequat, expression analysis, and analysis of the GbCHI promoter region, overview); Ginkgo biloba [Cheng 2011]
- up-regulated (increase at stage of pigmetation inititation); Rhododendron x pulchrum [Nakatsuka 2008]
- up-regulated (induction of gene cHI expression by Fusarium oxysporum f.sp. lupini inoculation and by increased sucrose); Lupinus luteus [Morkunas 2011]
- up-regulated (isoform CHI3 expression is induced immediately in response to ultra-violet stress); Oryza sativa Japonica Group [Park 2021]
- up-regulated (the amount of the enzyme transcript in the flower limb increases during flower development and is highest 12 h before flower opening); Ipomoea nil [Morita 2014]
- up-regulated (the enzyme is expressed at the highest level in early stage of uncolored flowers); Paeonia suffruticosa [Zhou 2014]
- up-regulated (transcription of MpCHI is up-regulated by 500 mM NaCl); Pongamia pinnata [Wang 2013]

Localisation:
- chloroplast (isoform CHI3); Glycine max [Dastmalchi 2015]
- cytoplasm; Medicago sativa, Marchantia paleacea, Selaginella moellendorffii, Physcomitrella appendiculatum, Glycine max [Cheng 2018, Dastmalchi 2015]
- cytosol; Hippeastrum sp., Eubacterium ramulus [Hrazdina 1978, Braune 2016]
- endoplasmic reticulum; Arabidopsis thaliana [Jiang 2015]
- nucleus; Medicago sativa, Marchantia paleacea, Selaginella moellendorffii, Physcomitrella appendiculatum, Glycine max [Cheng 2018, Dastmalchi 2015]
- nucleus (in embryo axes); Lupinus luteus [Morkunas 2011]

Source tissue:
- GbCHI is expressed in a tissue-specific manner; Ginkgo biloba [Cheng 2011]
- expression of CHS and CHI genes declines gradually in peels, as well as the concentrations of total flavonoids, trans-chalcone, narirutin and hesperidin, but enzyme expression is upregulated in pulps, overview; Citrus unshiu [Wang 2010]
- anther; Lilium candidum, Tulipa hybrid cultivar, Petunia x hybrida [Wiermann 1972, Van Weely 1983]
- carpel; Paeonia suffruticosa [Zhou 2014]
- cell culture; Cephalocereus senilis, Echinocactus horizonthalonius, Xanthisma gracile [Liu 1995, Wellmann 1976]
- cell suspension culture; Petroselinum crispum, Phaseolus vulgaris [Hahlbrock 1975, Dixon 1982, Gerrish 1985]
- cell suspension culture (elicitor-treated); Medicago sativa, Phaseolus vulgaris [Ni 1996, Robbins 1984]
- cell suspension culture (treated with fungal elicitor); Phaseolus vulgaris [Mehdy 1987]
- cotyledon (embryo axes); Lupinus luteus [Morkunas 2011]
- embryo; Glycine max [Dastmalchi 2015]
- embryo (embryo axes from cotyledons); Lupinus luteus [Morkunas 2011]
- epidermis (flower stalk epidermis); Brassica oleracea var. alboglabra [Chen 2008]
- exocarp; Citrus unshiu [Wang 2010]
- fiber (preferential expression in developing fiber); Gossypium hirsutum [Xiao 2007]
- flower; Petunia x hybrida, Oncidium hybrid cultivar, Viola x wittrockiana, Glycine max, Ipomoea nil, Humulus lupulus [Liu 1995, Chiou 2008, Li 2014, Keykha 2016, Wang 2015, Morita 2014, Dastmalchi 2015, Ban 2018]
- flower (buds); Petunia x hybrida [Van Tunen 1987]
- flower (limbs); Petunia x hybrida [Van Weely 1983]
- flower (very low activity rapidly increases in the transcript level by wounding the cotyledons); Medicago sativa [McKhann 1994]
- flower bud; Glycine max [Dastmalchi 2015]
- fruit (CHI real-time PCR expression analysis during maturation, overview); Citrus unshiu [Wang 2010]
- fruit (developing); Citrus sinensis [Fouche 1994]
- fruit (low expression); Morella rubra [Niu 2010]
- hairy root; Scutellaria baicalensis [Park 2011]
- hypocotyl (infected with Colletotrichum lindemuthianum); Phaseolus vulgaris [Mehdy 1987]
- leaf; Nicotiana tabacum, Perilla frutescens, Astragalus mongholicus, Trigonella foenum-graecum, Mirabilis himalaica, Glycine max, Arabidopsis thaliana, Paeonia suffruticosa [Nishihara 2005, Yamazaki 2008, Pan 2008, Qin 2011, Lan 2016, Wang 2015, Jiang 2015, Zhou 2014, Dastmalchi 2015]
- leaf (developmental expression pattern, overview); Ginkgo biloba [Cheng 2011]
- leaf (high expression); Morella rubra, Oryza sativa Japonica Group [Niu 2010, Park 2021]
- leaf (low amount); Rhododendron x pulchrum [Nakatsuka 2008]
- leaf (very low activity rapidly increases in the transcript level by wounding the cotyledons); Medicago sativa [McKhann 1994]
- nodule (root nodule, enzyme expression is localized to the infected cells of the fixation zone); Elaeagnus umbellata [Kim 2007]
- panicle (low expression); Oryza sativa Japonica Group [Park 2021]
- petal; Hippeastrum sp., Petunia x hybrida, Nicotiana tabacum, Rhododendron x pulchrum, Viola x wittrockiana, Ipomoea nil [Hrazdina 1978, Van Weely 1983, Nishihara 2005, Nakatsuka 2008, Li 2014, Keykha 2016, Morita 2014]
- petal (highest expression); Paeonia suffruticosa [Zhou 2014]
- petal white and coloured, activity in white flowers is lower; Daucus carota [Hinderer 1983]
- pod; Glycine max [Wang 2015]
- pulp; Citrus unshiu [Wang 2010]
- root; Pongamia pinnata, Glycine max, Oryza sativa Japonica Group [Wang 2013, Wang 2015, Dastmalchi 2015, Park 2021]
- root (high activity in tips and young roots. Low activity in root nodules elicited by wild-type strains of Rhizobium meliloti); Medicago sativa [McKhann 1994]
- root (highest expression); Morella rubra, Mirabilis himalaica [Niu 2010, Lan 2016]
- root (root nodule, enzyme expression is localized to the infected cells of the fixation zone); Elaeagnus umbellata [Kim 2007]
- root nodule; Glycine max [Wang 2015]
- seed; Glycine max, Trigonella foenum-graecum [Boland 1975, Qin 2011, Wang 2015]
- sepal; Rhododendron x pulchrum, Paeonia suffruticosa [Nakatsuka 2008, Zhou 2014]
- shoot; Oryza sativa Japonica Group [Park 2021]
- stamen; Rhododendron x pulchrum, Paeonia suffruticosa [Nakatsuka 2008, Zhou 2014]
- stem; Cephalocereus senilis, Echinocactus horizonthalonius, Opuntia sp., Myrtillocactus geometrizans, Trigonella foenum-graecum, Mirabilis himalaica, Glycine max, Oryza sativa Japonica Group [Liu 1995, Qin 2011, Lan 2016, Dastmalchi 2015, Park 2021]
- stem (low espression); Morella rubra [Niu 2010]
- stem (very low activity rapidly increases in the transcript level by wounding the cotyledons); Medicago sativa [McKhann 1994]
- trichome; Humulus lupulus [Ban 2018]
- tuber; Solanum lycopersicum [Chen 2015]

Post-translational modification:
- no glycoprotein; Glycine max [Bednar 1988]

Variants:
- SbCHI-overexpressing and SbCH-silenced transgenic hairy root lines are established by using an Agrobacterium rhizogenes-mediated system. SbCHI-overexpressing hairy root lines show enhanced SbCHI gene expression and produce more flavones, i.e. baicalin, baicalein, and wogonin, than the control hairy root line, phenotype, overview; Scutellaria baicalensis [Park 2011]
- expression in Arabidopsis thaliana transparent testa 5 mutant which is defective in naringenin production and therefore gives yellow seeds results in recovery of normal seed coat colour; Elaeagnus umbellata [Kim 2007]
- production of enzyme derivatives in which the Cys residue has been converted to a series of unnatural amino acids. The results demonstrate that the Cys residue does not function as an acid-base or nucleophilic group during catalysis nor does it play any role in the substrate inhibition; Glycine max [Bednar 1991]
- C119A (mutant enzyme Cys119Ala, is less sensitive to SH-inhibitors, shows chalcone isomerase activity); Pueraria montana var. lobata [Terai 1996]
- H33A (inactive); Eubacterium ramulus [Braune 2016]
- H33A (the mutant shows reduced catalytic efficiency compared to the wild type enzyme); Eubacterium ramulus [Thomsen 2015]
- H33E (the mutant shows reduced catalytic efficiency compared to the wild type enzyme); Eubacterium ramulus [Thomsen 2015]
- H33Q (the mutant shows reduced catalytic efficiency compared to the wild type enzyme); Eubacterium ramulus [Thomsen 2015]
- H73A (the mutant shows reduced catalytic efficiency compared to the wild type enzyme); Eubacterium ramulus [Thomsen 2015]
- I190M (the mutant shows increased activity compared to the wild type enzyme); Deschampsia antarctica [Park 2018]
- K108A (the mutant shows reduced activity compared to the wild type enzyme); Deschampsia antarctica [Park 2018]
- M36A (the mutant shows reduced activity compared to the wild type enzyme); Deschampsia antarctica [Park 2018]
- M96K (the mutant shows reduced activity compared to the wild type enzyme); Deschampsia antarctica [Park 2018]
- Q104E (the mutant shows increased activity compared to the wild type enzyme); Deschampsia antarctica [Park 2018]
- R125A (the mutant shows reduced catalytic efficiency compared to the wild type enzyme); Eubacterium ramulus [Thomsen 2015]
- S189A (the mutant shows reduced activity compared to the wild type enzyme); Deschampsia antarctica [Park 2018]
- S189T (the mutant shows increased activity compared to the wild type enzyme); Deschampsia antarctica [Park 2018]
- Y116A (the mutant shows reduced activity compared to the wild type enzyme); Deschampsia antarctica [Park 2018]
- Y48F (the mutant shows increased catalytic efficiency compared to the wild type enzyme); Eubacterium ramulus [Thomsen 2015]

Subunits:
- x * 23270, isoform CHI1A, calculated from amino acid sequence; Glycine max [Dastmalchi 2015]
- x * 23300, calculated from amino acid sequence; Paeonia suffruticosa [Zhou 2014]
- x * 23500, isoform CHI4A, calculated from amino acid sequence; Glycine max [Dastmalchi 2015]
- x * 23570, isoform CHI4B, calculated from amino acid sequence; Glycine max [Dastmalchi 2015]
- x * 24000, calculated; Saussurea medusa [Li 2006b]
- x * 24890, isoform CHI2, calculated from amino acid sequence; Glycine max [Dastmalchi 2015]
- x * 24970, isoform CHI1B2, calculated from amino acid sequence; Glycine max [Dastmalchi 2015]
- x * 25030, isoform CHI1B1, calculated from amino acid sequence; Glycine max [Dastmalchi 2015]
- x * 26290, about, sequence calculation; Ginkgo biloba [Cheng 2011]
- x * 27000, SDS-PAGE; Phaseolus vulgaris [Robbins 1984]
- x * 28000, isoform CHI3, SDS-PAGE; Oryza sativa Japonica Group [Park 2021]
- x * 29660, isoform CHI3B1, calculated from amino acid sequence; Glycine max [Dastmalchi 2015]
- x * 30260, isoform CHI3A2, calculated from amino acid sequence; Glycine max [Dastmalchi 2015]
- x * 31000, SDS-PAGE; Eubacterium ramulus [Braune 2016]
- x * 32448, calculated from amino acid sequence; Eubacterium ramulus [Braune 2016]
- x * 32490, isoform CHI3A1, calculated from amino acid sequence; Glycine max [Dastmalchi 2015]
- x * 45990, isoform CHI3C1, calculated from amino acid sequence; Glycine max [Dastmalchi 2015]
- x * 46190, isoform CHI3C2, calculated from amino acid sequence; Glycine max [Dastmalchi 2015]
- hexamer (6 * 32500, trimers of three dimer units as determined by crystal analysis); Eubacterium ramulus [Gall 2014]
- homohexamer (6 * 32400, calculated from amino acid sequence); Eubacterium ramulus [Thomsen 2015]
- monomer (1 * 24000, SDS-PAGE); Glycine max, Medicago sativa [Bednar 1988, Jez 2002]
- monomer (1 * 27800, SDS-PAGE); Citrus sinensis [Fouche 1994]
- monomer (1 * 28000, SDS-PAGE); Phaseolus vulgaris [Dixon 1982, Robbins 1984]
- monomer (1 * 29000, SDS-PAGE); Petunia x hybrida [Van Tunen 1987]
- tetramer (4 * 30000, SDS-PAGE); Eubacterium ramulus [Herles 2004]

Molecular weight:
- 129000 Da (non-denaturing PAGE); Eubacterium ramulus [Herles 2004]
- 130000 Da (gel filtration); Eubacterium ramulus [Herles 2004]
- 15600 Da (meniscus-depletion equilibrium sedimentation); Glycine max [Boland 1975]
- 194000 Da (gel filtration); Eubacterium ramulus [Thomsen 2015]
- 23640 Da (amino acid sequence); Pongamia pinnata [Wang 2013]
- 24000 Da (gel filtration); Glycine max, Medicago sativa [Bednar 1988, Jez 2002]
- 24000 Da (x * 24000, calculated); Saussurea medusa [Li 2006b]
- 26290 Da (x * 26290, about, sequence calculation); Ginkgo biloba [Cheng 2011]
- 27000 Da (x * 27000, SDS-PAGE); Phaseolus vulgaris [Robbins 1984]
- 270000 Da (gel filtration); Eubacterium ramulus [Braune 2016]
- 27200 Da (gel filtration); Citrus sinensis [Fouche 1994]
- 27800 Da (1 * 27800, SDS-PAGE); Citrus sinensis [Fouche 1994]
- 28000 Da (1 * 28000, SDS-PAGE); Phaseolus vulgaris [Dixon 1982, Robbins 1984]
- 29000 Da (1 * 29000, SDS-PAGE); Petunia x hybrida [Van Tunen 1987]
- 30000 Da (4 * 30000, SDS-PAGE); Eubacterium ramulus [Herles 2004]
- 30000 Da (gel filtration); Phaseolus vulgaris, Petunia x hybrida [Dixon 1982, Van Tunen 1987]
- 32500 Da (SDS-PAGE); Eubacterium ramulus [Gall 2014]
- 44000 Da (enzyme from anthers, gel filtration); Petunia x hybrida [Van Weely 1983]
- 62500 Da (enzyme from limbs, gel filtration); Petunia x hybrida [Van Weely 1983]

pH optimum:
- 5.5-6.5 (60% of maximal activity but only 10% of the selfcyclization is observed at pH 7.5, more acurate measurement of enzyme activity than at its optimum pH 7.5); Petunia x hybrida [Mol 1985]
- 6.6-7; Eubacterium ramulus [Herles 2004]
- 7-8.7 (isomerization of 4,2',4'-trihydroxychalcone); Glycine max [Boland 1975]
- 7.3-7.8; Soja hispida [Moustafa 1967]
- 7.4; Citrus sinensis [Fouche 1994]
- 7.5 (assay at); Ginkgo biloba [Cheng 2011]
- 7.5 (maximal activity, but enzyme activity is difficult to measure at this pH because of the spontaneous isomerization of the chalcone); Petunia x hybrida [Mol 1985]
- 8; Deschampsia antarctica [Park 2018]
- 8.2 (4,2',4'-trihydroxychalcone); Phaseolus vulgaris [Dixon 1982]

pH range:
- at pH 7.5 reactions of 4,2',4',6'-tetrahydrochalcone and 4,2',4'-trihydrochalcone and 2',4'-dihydroxychalcone are 90% diffusion controlled, whereas cyclization of 4,2'-dihydroxychalcone is limited by a chemical step that likely reflects the higher pKa of the 2'-hydroxyl group. At pH 6.0 the reactions with 4,2',4',6'-tetrahydrochalcone and 4,2',4'-trihydroxychalcone are 50% diffusion limited, whereas the reactions of 2',4'-dihydroxychalcone and 4,2'-dihydroxychalcone are limited by chemical steps; Medicago sativa [Jez 2002]
- 5.2-8; Eubacterium ramulus [Braune 2016]
- 6.4-7.6 (90% activity); Eubacterium ramulus [Gall 2014]
- 7-10 (about 55% activity at pH 7.0, 100% activity at pH around 8.0, about 80% activity at pH 9.0, about 40% activity at pH 10.0); Deschampsia antarctica [Park 2018]

Temperature optimum:
- 30 °C (assay at); Ginkgo biloba [Cheng 2011]
- 40 °C; Eubacterium ramulus [Herles 2004]
- 41 °C; Eubacterium ramulus [Braune 2016]
- 45 °C; Eubacterium ramulus [Gall 2014]
- 50 °C; Deschampsia antarctica [Park 2018]

Temperature range:
- 70 °C (the enzymatic activity rapidly decreases at temperatures over 60°C, and was almost completely lost at 70°C. The enzyme enzyme shows greater than 50% activity after 30 min of preincubation at 40°C, whereas the activity is completely lost after pre-incubation at 60°C); Deschampsia antarctica [Park 2018]

pI:
- 4.7 (calculated); Saussurea medusa [Li 2006b]
- 5 (calculated from amino acid sequence); Paeonia suffruticosa [Zhou 2014]
- 7.76 (sequence calulation); Ginkgo biloba [Cheng 2011]

Thermal stability:
- 41 °C (recombinant protein maintains 50% of its activity after incubation at 41°C for 6 h); Eubacterium ramulus [Gall 2014]

Stability:
- the activity is not affected by DMSO concentrations of up to 5% (v/v); Eubacterium ramulus [Thomsen 2015]

Storage:
- -20°C, 5% glycerol, 35% loss of activity after 6 weeks; Phaseolus vulgaris [Dixon 1982]
- 2°C-4°C, freeze-dried preparation, stable for several weeks; Soja hispida [Moustafa 1967]
- 4°C, 0.129 mg enzyme per ml, 95% of the original activity is retained after 6 days; Phaseolus vulgaris [Dixon 1982]

Crystal structure:
- apoenzyme and S189A mutant incomplex with isoliquiritigenin, sitting drop vapor diffusion method, using 0.2Mammonium sulfate, 0.1MMES (pH 7.3), and 29% (w/v) PEG 5000 MME; Deschampsia antarctica [Park 2018]
- hanging-drop vapor-diffusion method; Medicago sativa [Hur 2004]
- hanging-drop vapor-diffusion method. 1.85 A resolution crystal structure of the enzyme in complex with (2S)-naringenin reveals an open-faced beta-sandwich fold; Medicago sativa [Jez 2000]
- in complex with (2S)-naringenin, hanging drop vapor diffusion method, using 2.0 M ammonium sulfate, 0.2 M NaCl, 0.1 M HEPES pH 7.5, 6% (v/v) ethanol, 0.37 mM naringenin chalcone; Eubacterium ramulus [Thomsen 2015]

Cloning:
- coexpression with a 4-coumarate:CoA ligase and chalcone synthase in Escherichia coli for synthesis of unnatural flavonoids and stilbenes; Pueraria montana var. lobata [Katsuyama 2007]
- combinatorial expression of 4-coumaroyl:Co A ligase, chalcone synthase, chalcone isomerase, and flavanone 3beta-hydrolase in Saccharomyces cerevisiae; Scutellaria baicalensis [Chemler 2007]
- expressed in Escherichia coli; Oncidium hybrid cultivar, Eubacterium ramulus [Chiou 2008, Gall 2014]
- expressed in Escherichia coli BL21 cells; Perilla frutescens [Yamazaki 2008]
- expressed in Escherichia coli BL21 cells and in the Arabidopsis thaliana tt5 mutant; Medicago sativa, Marchantia paleacea, Selaginella moellendorffii, Physcomitrella appendiculatum [Cheng 2018]
- expressed in Escherichia coli BL21(DE3) and Rosetta 2 (DE3) cells; Oryza sativa Japonica Group [Park 2021]
- expressed in Escherichia coli BL21(DE3) cells; Deschampsia antarctica [Park 2018]
- expressed in Escherichia coli JM109 cells; Eubacterium ramulus [Braune 2016]
- expressed in Escherichia coli M-15 cells; Arabidopsis thaliana [Jiang 2015]
- expressed in Escherichia coli Rosetta (DE3) cells; Eubacterium ramulus [Thomsen 2015]
- expressed in hairy root cultures of Glycyrrhiza uralensis; Glycyrrhiza uralensis [Zhang 2009]
- expressed in Nicotiana tabacum cultivar NC89; Paeonia suffruticosa [Zhou 2014]
- expressed in Saccharomyces cerevisiae DD104 cells; Humulus lupulus [Ban 2018]
- expressed in Streptomyces venezuelae strain DHS2001; Medicago sativa [Park 2009]
- expression in Arabidopsis thaliana transparent testa 5 mutant defective in naringenin production; Elaeagnus umbellata [Kim 2007]
- expression in bacteria or Saccharomyces cerevisiae; Glycine max [Ralston 2005]
- expression in Escherichia coli; Medicago sativa [Jez 2002]
- expression in Escherichia coli JM109; Rhododendron x pulchrum [Nakatsuka 2008]
- expression in Nicotiana tabacum; Saussurea medusa [Li 2006b]
- gene CHI, DNA and amino acid sequence determination and analysis, real-time quantitative PCR expression analysis; Citrus unshiu [Wang 2010]
- gene GbCHI, DNA and amino acid sequence determination and analysis, real-time quantitative PCR expression analysis, recombinant expression of His-tagged CHI in Escherichia coli strain BL21 (DE3); Ginkgo biloba [Cheng 2011]
- gene SbCHI, DNA and amino acid sequence determination and analysis, phylogenetic analysis and tree; Scutellaria baicalensis [Park 2011]
- gene TFGCHI-1, cloning from leaves, DNA and amino acid sequence determination and analysis, phylogenetic tree, quantitative real-time PCR expression analysis, recombinant expression in Escherichia coli strains DH10B and BL21(DE3), functional complementation of CHI-deficient Arabidopsis thaliana loss-of-function mutant tt5; Trigonella foenum-graecum [Qin 2011]
- isolation of cDNA; Medicago sativa [McKhann 1994]
- overexpressed in Escherichia coli; Arabidopsis thaliana [Cain 1997]
- overexpression in Escherichia coli; Pueraria montana var. lobata [Terai 1996]
- overexpression in Saussurea involucrata; Saussurea medusa [Li 2006a]

References:
[Liu 1995] Liu, Q.; Bonness, M.S.; Liu, M.; Seradge, E.; Dixon, R.A.; Mabry, T.J. Enzymes of B-ring-deoxy flavonoid biosynthesis in elicited cell cultures of "old man" cactus (Cephalocereus senilis) (1995), Arch. Biochem. Biophys., 321, 397-404.
[Moustafa 1967] Moustafa, E.; Wong, E. Purification and properties of chalcone-flavanone isomerase from soya bean seed (1967), Phytochemistry, 6, 625-632.
[Wiermann 1972] Wiermann, R. Aktivität der Chalkon-Flavanon Isomerase and Akkumulation von phenylpropanoiden Verbindungen in Antheren (1972), Planta, 102, 55-60.
[Hahlbrock 1975] Hahlbrock, K.; Ragg, H. Light-induced changes of enzyme activities in parsley cell suspension cultures (1975), Arch. Biochem. Biophys., 166, 41-46.
[Hinderer 1983] Hinderer, W.; Noe, W.; Seitz, H.U. Differentiation of metabolic pathways in the umbel of Daucus carota (1983), Phytochemistry, 22, 2417-2420.
[Boland 1975] Boland, M.J.; Wong, E. Purification and kinetic properties of chalcone-flavanone isomerase from soya bean (1975), Eur. J. Biochem., 50, 383-389.
[Hrazdina 1978] Hrazdina, G.; Wagner, G.J.; Siegelman, H.W. Subcellular localization of enzymes of anthocyanin biosynthesis in protoplasts (1978), Phytochemistry, 17, 53-56.
[Dixon 1982] Dixon, R.A.; Dey, P.M.; Whitehead, I.M. Purification and properties of chalcone isomerase from cell suspension cultures of Phaseolus vulgaris (1982), Biochim. Biophys. Acta, 715, 25-33.
[Van Weely 1983] Van Weely, S.; Bleumer, A.; Spruyt, R.; Schram, A.W. Chalcone isomerase in flowers of mutants of Petunia hybrida (1983), Planta, 159, 226-230.
[Gerrish 1985] Gerrish, C.; Robbins, M.P.; Dixon, R.A. trans-Cinnamic acid as a modulator of chalcone isomerase in bean cell suspension cultures (1985), Plant Sci., 38, 23-27.
[Mol 1985] Mol, J.N.M.; Robbins, M.P.; Dixon, R.A.; Veltkamp, E. Spontaneous and enzymatic rearrangement of naringenin chalcone to flavanone (1985), Phytochemistry, 24, 2267-2269.
[Mehdy 1987] Mehdy, M.C.; Lamb, C.J. Chalcone isomerase cDNA cloning and mRNA induction by fungal elicitor, wounding and infection (1987), EMBO J., 6, 1527-1533.
[Van Tunen 1987] Van Tunen, A.J.; Mol, J.N.M. A novel purification procedure for chalcone flavanone isomerase from Petunia hybrida and the use of its antibodies to characterize the Po mutation (1987), Arch. Biochem. Biophys., 257, 85-91.
[Bednar 1988] Bednar, R.A.; Hadcock, J.R. Purification and characterization of chalcone isomerase from soybeans (1988), J. Biol. Chem., 263, 9582-9588.
[Fouche 1994] Fouche, S.D.; Dubery, I.A. Chalcone isomerase from Citrus sinensis: purification and characterization (1994), Phytochemistry, 37, 127-132.
[Terai 1996] Terai, Y.; Fujii, I.; Byun, S.H.; Nakajima, O.; Hakamatsuka, T.; Ebizuka, Y.; Sankawa, U. Cloning of chalcone-flavanone isomerase cDNA from Pueraria lobata and its overexpression in Escherichia coli (1996), Protein Expr. Purif., 8, 183-190.
[Cain 1997] Cain, C.C.; Saslowsky, D.E.; Walker, R.A.; Shirley, B.W. Expression of chalcone synthase and chalcone isomerase proteins in Arabidopsis seedlings (1997), Plant Mol. Biol., 35, 377-381.
[Ni 1996] Ni, W.; Fahrendorf, T.; Ballance, G.M.; Lamb, C.J.; Dixon, R.A. Stress responses in alfalfa (Medicago sativa L.) XX. Transcriptional activation of phenylpropanoid pathway genes in elicitor-induced cell suspension cultures (1996), Plant Mol. Biol., 30, 427-438.
[Bednar 1991] Bednar, R.A.; McCaffrey, C.; Shan, K. Introduction of unnatural amino acids into chalcone isomerase (1991), Bioconjug. Chem., 2, 211-216.
[Robbins 1984] Robbins, M.P.; Dixon, R.A. Induction of chalcone isomerase in elicitor-treated bean cells. Comparison of rates of synthesis and appearance of immunodetectable enzyme (1984), Eur. J. Biochem., 145, 195-202.
[McKhann 1994] McKhann, H.I.; Hirsch, A.M. Isolation of chalcone synthase and chalcone isomerase cDNAs from alfalfa (Medicago sativa L.): highest transcript levels occur in young roots and root tips (1994), Plant Mol. Biol., 24, 767-777.
[Wellmann 1976] Wellmann, E.; Hrazdina, G.; Grisebach, H. Induction of anthocyanin formation and of enzymes related to its biosynthesis by UV light in cell cultures of Haplopappus gracilis (1976), Phytochemistry, 15, 913-915.
[Jez 2002] Jez, J.M.; Noel, J.P. Reaction mechanism of chalcone isomerase. pH dependence, diffusion control, and product binding differences (2002), J. Biol. Chem., 277, 1361-1369.
[Jez 2000] Jez, J.M.; Bowman, M.E.; Dixon, R.A.; Noel, J.P. Structure and mechanism of the evolutionarily unique plant enzyme chalcone isomerase (2000), Nat. Struct. Biol., 7, 786-791.
[Hur 2004] Hur, S.; Newby, Z.E.; Bruice, T.C. Transition state stabilization by general acid catalysis, water expulsion, and enzyme reorganization in Medicago savita chalcone isomerase (2004), Proc. Natl. Acad. Sci. USA, 101, 2730-2735.
[Herles 2004] Herles, C.; Braune, A.; Blaut, M. First bacterial chalcone isomerase isolated from Eubacterium ramulus (2004), Arch. Microbiol., 181, 428-434.
[Nishihara 2005] Nishihara, M.; Nakatsuka, T.; Yamamura, S. Flavonoid components and flower color change in transgenic tobacco plants by suppression of chalcone isomerase gene (2005), FEBS Lett., 579, 6074-6078.
[Li 2006a] Li, F.X.; Jin, Z.P.; Zhao, D.X.; Cheng, L.Q.; Fu, C.X.; Ma, F. Overexpression of the Saussurea medusa chalcone isomerase gene in S. involucrata hairy root cultures enhances their biosynthesis of apigenin (2006), Phytochemistry, 67, 553-560.
[Ralston 2005] Ralston, L.; Subramanian, S.; Matsuno, M.; Yu, O. Partial reconstruction of flavonoid and isoflavonoid biosynthesis in yeast using soybean type I and type II chalcone isomerases (2005), Plant Physiol., 137, 1375-1388.
[Chemler 2007] Chemler, J.A.; Yan, Y.; Leonard, E.; Koffas, M.A. Combinatorial mutasynthesis of flavonoid analogues from acrylic acids in microorganisms (2007), Org. Lett., 9, 1855-1858.
[Xiao 2007] Xiao, Y.H.; Zhang, Z.S.; Yin, M.H.; Luo, M.; Li, X.B.; Hou, L.; Pei, Y. Cotton flavonoid structural genes related to the pigmentation in brown fibers (2007), Biochem. Biophys. Res. Commun., 358, 73-78.
[Katsuyama 2007] Katsuyama, Y.; Funa, N.; Miyahisa, I.; Horinouchi, S. Synthesis of unnatural flavonoids and stilbenes by exploiting the plant biosynthetic pathway in Escherichia coli (2007), Chem. Biol., 14, 613-621.
[Kim 2007] Kim, H.B.; Bae, J.H.; Lim, J.D.; Yu, C.Y.; An, C.S. Expression of a functional type-I chalcone isomerase gene is localized to the infected cells of root nodules of Elaeagnus umbellata (2007), Mol. Cell, 23, 405-409.
[Li 2006b] Li, F.; Jin, Z.; Qu, W.; Zhao, D.; Ma, F. Cloning of a cDNA encoding the Saussurea medusa chalcone isomerase and its expression in transgenic tobacco (2006), Plant Physiol. Biochem., 44, 455-461.
[Chen 2008] Chen, R.; Liu, H.; Huang, Q.; Sun, G.; Huang, D. Changes of chlorophyll and anthocyanin content and related enzyme activities of flower stalk in Chinese kale under different light intensities (2008), Acta Hortic., 769, 103-111.
[Yamazaki 2008] Yamazaki, M.; Shibata, M.; Nishiyama, Y.; Springob, K.; Kitayama, M.; Shimada, N.; Aoki, T.; Ayabe, S.; Saito, K. Differential gene expression profiles of red and green forms of Perilla frutescens leading to comprehensive identification of anthocyanin biosynthetic genes (2008), FEBS J., 275, 3494-3502.
[Pan 2008] Pan, H.; Wang, Y.; Zhang, Y.; Zhou, T.; Fang, C.; Nan, P.; Wang, X.; Li, X.; Wei, Y.; Chen, J. Phenylalanine ammonia lyase functions as a switch directly controlling the accumulation of calycosin and calycosin-7-O-beta-D-glucoside in Astragalus membranaceus var. mongholicus plants (2008), J. Exp. Bot., 59, 3027-3037.
[Chiou 2008] Chiou, C.; Yeh, K. Differential expression of MYB gene (OgMYB1) determines color patterning in floral tissue of Oncidium Gower Ramsey (2008), Plant Mol. Biol., 66, 379-388.
[Nakatsuka 2008] Nakatsuka, A.; Mizuta, D.; Kii, Y.; Miyajima, I.; Kobayashi, N. Isolation and expression analysis of flavonoid biosynthesis genes in evergreen azalea (2008), Sci. Hortic., 118, 314-320.
[Park 2009] Park, S.R.; Yoon, J.A.; Paik, J.H.; Park, J.W.; Jung, W.S.; Ban, Y.H.; Kim, E.J.; Yoo, Y.J.; Han, A.R.; Yoon, Y.J. Engineering of plant-specific phenylpropanoids biosynthesis in Streptomyces venezuelae (2009), J. Biotechnol., 141, 181-188.
[Zhang 2009] Zhang, H.C.; Liu, J.M.; Lu, H.Y.; Gao, S.L. Enhanced flavonoid production in hairy root cultures of Glycyrrhiza uralensis Fisch by combining the over-expression of chalcone isomerase gene with the elicitation treatment (2009), Plant Cell Rep., 28, 1205-1213.
[Niu 2010] Niu, S.S.; Xu, C.J.; Zhang, W.S.; Zhang, B.; Li, X.; Lin-Wang, K.; Ferguson, I.B.; Allan, A.C.; Chen, K.S. Coordinated regulation of anthocyanin biosynthesis in Chinese bayberry (Myrica rubra) fruit by a R2R3 MYB transcription factor (2010), Planta, 231, 887-899.
[Park 2011] Park, N.I.; Xu, H.; Li, X.; Kim, S.J.; Park, S.U. Enhancement of flavone levels through overexpression of chalcone isomerase in hairy root cultures of Scutellaria baicalensis (2011), Funct. Integr. Genomics, 11, 491-496.
[Morkunas 2011] Morkunas, I.; Narozna, D.; Nowak, W.; Samardakiewicz, S.; Remlein-Starosta, D. Cross-talk interactions of sucrose and Fusarium oxysporum in the phenylpropanoid pathway and the accumulation and localization of flavonoids in embryo axes of yellow lupine (2011), J. Plant Physiol., 168, 424-433.
[Cheng 2011] Cheng, H.; Li, L.; Cheng, S.; Cao, F.; Wang, Y.; Yuan, H. Molecular cloning and function assay of a chalcone isomerase gene (GbCHI) from Ginkgo biloba (2011), Plant Cell Rep., 30, 49-62.
[Qin 2011] Qin, J.C.; Zhu, L.; Gao, M.J.; Wu, X.; Pan, H.Y.; Zhang, Y.S.; Li, X. Cloning and functional characterization of a chalcone isomerase from Trigonella foenum-graecum L (2011), Planta Med., 77, 765-770.
[Wang 2010] Wang, Y.; Li, J.; Xia, R. Expression of chalcone synthase and chalcone isomerase genes and accumulation of corresponding flavonoids during fruit maturation of Guoqing No. 4 satsuma mandarin (Citrus unshiu Marcow) (2010), Sci. Hortic., 125, 110-116.
[Gall 2014] Gall, M.; Thomsen, M.; Peters, C.; Pavlidis, I.V.; Jonczyk, P.; Gruenert, P.P.; Beutel, S.; Scheper, T.; Gross, E.; Backes, M.; Geissler, T.; Ley, J.P.; Hilmer, J.M.; Krammer, G.; Palm, G.J.; Hinrichs, W.; Bornscheuer, U.T. Enzymatic conversion of flavonoids using bacterial chalcone isomerase and enoate reductase (2014), Angew. Chem. Int. Ed. Engl., 53, 1439-1442.
[Wang 2013] Wang, H.; Hu, T.; Huang, J.; Lu, X.; Huang, B.; Zheng, Y. The expression of Millettia pinnata chalcone isomerase in Saccharomyces cerevisiae salt-sensitive mutants enhances salt-tolerance (2013), Int. J. Mol. Sci., 14, 8775-8786.
[Li 2014] Li, Q.; Wang, J.; Sun, H.Y.; Shang, X. Flower color patterning in pansy (Viola x wittrockiana Gams.) is caused by the differential expression of three genes from the anthocyanin pathway in acyanic and cyanic flower areas (2014), Plant Physiol. Biochem., 84, 134-141 .
[Thomsen 2015] Thomsen, M.; Tuukkanen, A.; Dickerhoff, J.; Palm, G.J.; Kratzat, H.; Svergun, D.I.; Weisz, K.; Bornscheuer, U.T.; Hinrichs, W. Structure and catalytic mechanism of the evolutionarily unique bacterial chalcone isomerase (2015), Acta Crystallogr. Sect. D, 71, 907-917 .
[Lan 2016] Lan, X.; Quan, H.; Xia, X.; Yin, W.; Zheng, W. Molecular cloning and transgenic characterization of the genes encoding chalcone synthase and chalcone isomerase from the Tibetan herbal plant Mirabilis himalaica (2016), Biotechnol. Appl. Biochem., 63, 419-426 .
[Keykha 2016] Keykha, F.; Bagheri, A.; Moshtaghi, N.; Bahrami, A.R.; Sharifi, A. RNAi-induced silencing in floral tissues of Petunia hybrida by agroinfiltration a rapid assay for chalcone isomerase gene function analysis (2016), Cell. Mol. Biol., 62, 26-31 .
[Chen 2015] Chen, M.; Zhu, W.J.; You, X.; Liu, Y.D.; Kaleri, G.M.; Yang, Q. Isolation and characterization of a chalcone isomerase gene promoter from potato cultivars (2015), Genet. Mol. Res., 14, 18872-18885 .
[Wang 2015] Wang, R.K.; Zhan, S.F.; Zhao, T.J.; Zhou, X.L.; Wang, C.E. Positive selection sites in tertiary structure of Leguminosae chalcone isomerase 1 (2015), Genet. Mol. Res., 14, 1957-1967 .
[Braune 2016] Braune, A.; Engst, W.; Elsinghorst, P.W.; Furtmann, N.; Bajorath, J.; Guetschow, M.; Blaut, M. Chalcone isomerase from Eubacterium ramulus catalyzes the ring contraction of flavanonols (2016), J. Bacteriol., 198, 2965-2974 .
[Jiang 2015] Jiang, W.; Yin, Q.; Wu, R.; Zheng, G.; Liu, J.; Dixon, R.A.; Pang, Y. Role of a chalcone isomerase-like protein in flavonoid biosynthesis in Arabidopsis thaliana (2015), J. Exp. Bot., 66, 7165-7179 .
[Cheng 2018] Cheng, A.X.; Zhang, X.; Han, X.J.; Zhang, Y.Y.; Gao, S.; Liu, C.J.; Lou, H.X. Identification of chalcone isomerase in the basal land plants reveals an ancient evolution of enzymatic cyclization activity for synthesis of flavonoids (2018), New Phytol., 217, 909-924 .
[Zhou 2014] Zhou, L.; Wang, Y.; Ren, L.; Shi, Q.; Zheng, B.; Miao, K.; Guo, X. Overexpression of Ps-CHI1, a homologue of the chalcone isomerase gene from tree peony (Paeonia suffruticosa), reduces the intensity of flower pigmentation in transgenic tobacco (2014), Plant Cell, 116, 285-295 .
[Morita 2014] Morita, Y.; Takagi, K.; Fukuchi-Mizutani, M.; Ishiguro, K.; Tanaka, Y.; Nitasaka, E.; Nakayama, M.; Saito, N.; Kagami, T.; Hoshino, A.; Iida, S. A chalcone isomerase-like protein enhances flavonoid production and flower pigmentation (2014), Plant J., 78, 294-304 .
[Dastmalchi 2015] Dastmalchi, M.; Dhaubhadel, S. Soybean chalcone isomerase evolution of the fold, and the differential expression and localization of the gene family (2015), Planta, 241, 507-523 .
[Park 2018] Park, S.H.; Lee, C.W.; Cho, S.M.; Lee, H.; Park, H.; Lee, J.; Lee, J.H. Crystal structure and enzymatic properties of chalcone isomerase from the Antarctic vascular plant Deschampsia antarctica Desv (2018), PLoS ONE, 13, e0192415 .
[Ban 2018] Ban, Z.; Qin, H.; Mitchell, A.J.; Liu, B.; Zhang, F.; Weng, J.K.; Dixon, R.A.; Wang, G. Noncatalytic chalcone isomerase-fold proteins in Humulus lupulus are auxiliary components in prenylated flavonoid biosynthesis (2018), Proc. Natl. Acad. Sci. USA, 115, E5223-E5232 .
[Park 2021] Park, S.I.; Park, H.L.; Bhoo, S.H.; Lee, S.W.; Cho, M.H. Biochemical and molecular characterization of the rice chalcone isomerase family (2021), Plants (Basel), 10, 2064.